A lipid-related gene of Saccharomyces cerevisiae S288c (LIPID MAPS Proteome Database).

EC Number: 3.6.1.52
Biophysicochemical Properties: Kinetic parameters: KM=31 nM for PP-InsP5 {ECO:0000269 PubMed:10419486};
Catalytic Activity: Diphospho-myo-inositol polyphosphate + H(2)O = myo-inositol polyphosphate + phosphate. {ECO:0000269 PubMed:10419486}.
Catalytic Activity: P(1),P(5)-bis(5'-adenosyl)pentaphosphate + H(2)O = adenosine 5'-tetraphosphate + AMP. {ECO:0000269 PubMed:10419486}.
Catalytic Activity: P(1),P(6)-bis(5'-adenosyl)hexaphosphate + H(2)O = adenosine 5'-pentaphosphate + AMP. {ECO:0000269 PubMed:10419486}.
Cofactor: Name=Mg(2+); Xref=ChEBI:CHEBI:18420;
Function: May eliminate potentially toxic dinucleoside polyphosphates during sporulation. Most active against diadenosine 5',5'''-P1,P6-hexaphosphate (Ap6A). Can also hydrolyze diadenosine 5',5'''-P1,P5-pentaphosphate (Ap5A), adenosine 5'-pentaphosphate, and adenosine 5'-tetraphosphate are also substrates, but not diadenosine 5',5'''-P1,P4-tetraphosphate (Ap4A) or other dinucleotides, mononucleotides, nucleotide sugars, or nucleotide alcohols. Also cleaves a beta-phosphate from the diphosphate groups in PP-InsP5 (diphosphoinositol pentakisphosphate) and [PP]2-InsP4 (bisdiphosphoinositol tetrakisphosphate).
Similarity: Belongs to the Nudix hydrolase family. DIPP subfamily. {ECO:0000305}.
Similarity: Contains 1 nudix hydrolase domain. {ECO:0000255 PROSITE-ProRule:PRU00794}.
Subcellular Location: Cytoplasm {ECO:0000269 PubMed:14562095}. Nucleus {ECO:0000269 PubMed:14562095}.
BioCyc pathways: inositol phosphate biosynthesis
GO function: bis(5'-adenosyl)-hexaphosphatase activity (IDA); bis(5'-adenosyl)-pentaphosphatase activity (IDA); diphosphoinositol-polyphosphate diphosphatase activity (IDA); endopolyphosphatase activity (IDA); inositol-1,5-bisdiphosphate-2,3,4,6-tetrakisphosphate 1-diphosphatase activity (IEA); inositol-1,5-bisdiphosphate-2,3,4,6-tetrakisphosphate 5-diphosphatase activity (IEA); inositol-1-diphosphate-2,3,4,5,6-pentakisphosphate diphosphatase activity (IEA); inositol-3,5-bisdiphosphate-2,3,4,6-tetrakisphosphate 5-diphosphatase activity (IEA); inositol-3-diphosphate-1,2,4,5,6-pentakisphosphate diphosphatase activity (IEA); inositol-5-diphosphate-1,2,3,4,6-pentakisphosphate diphosphatase activity (IEA); inositol diphosphate tetrakisphosphate diphosphatase activity (IEA); m7G(5')pppN diphosphatase activity (IDA); metal ion binding (IEA); phosphodiesterase decapping endonuclease activity (IDA)
GO process: diadenosine polyphosphate catabolic process (IDA); inositol phosphate dephosphorylation (IDA); polyphosphate catabolic process (IDA); RNA phosphodiester bond hydrolysis, endonucleolytic (IDA)
GO component: cytoplasm (IEA); nucleus (IEA)
Domains: NUDIX hydrolase domain; NUDIX hydrolase domain-like

This is DDP1, polyphosphatase DDP1 (Saccharomyces cerevisiae S288c).